Regulator: PRMT1
Type: protein
Organism: Homo sapiens
Identifier: Q99873
Protein name: Protein arginine N-methyltransferase 1

Targets:
- PRMT1 up-regulates TAF15 by methylation. PMID 19124016
- PRMT1 down-regulates CNBP by methylation at Arg27, Arg25. PMID 24726729
- PRMT1 down-regulates the activity of FUS by methylation. PMID 30354839